Reaction: 2-dehydro-3-deoxy-D-fuconate = pyruvate + (S)-lactaldehyde
Mass and charge balanced.
Compounds:
- 2-dehydro-3-deoxy-D-fuconate (MNXM1371576; metacycM:2-DEHYDRO-3-DEOXY-D-FUCONATE), C6H9O5, charge -1, SMILES C[C@@H](O)[C@H](O)/C(O)=C/C(=O)[O-]
- pyruvate (MNXM23; chebi:15361), C3H3O3, charge -1, SMILES CC(=O)C(=O)[O-]
- (S)-lactaldehyde (MNXM732880; chebi:18041), C3H6O2, charge 0, SMILES C[C@H](O)C=O

The same reaction in each source database:
- MetaCyc: 2-dehydro-3-deoxy-D-fuconate <=> pyruvate + (S)-lactaldehyde

Names: 2-dehydro-3-deoxy-L-fuconate aldolase
EC numbers: 4.1.2.64 (2-dehydro-3-deoxy-L-fuconate aldolase)
Source identifiers: MetaCyc RXN-23810
MetaNetX MNXR200309
